Organism: Homo sapiens

Receptors in cell-cell communication lists:
FCRL1 (Fc receptor-like protein 1): listed by Cellinker (via LIANA), NicheNet v2
[this ligand] (Leucine-rich repeat and fibronectin type-III domain-containing protein 3): listed by ConnectomeDB2025, connectomeDB2020; plasma membrane ligand; inferred from the human pair; PMID 18227064
PTPRD (Receptor-type tyrosine-protein phosphatase delta): listed by ICELLNET v2; Cell adhesion; PMID 32822567
PTPRS (Receptor-type tyrosine-protein phosphatase S): listed by ICELLNET v2; Cell adhesion; PMID 32822567

Ligand: LRFN3
Protein name: Leucine-rich repeat and fibronectin type-III domain-containing protein 3